MNXR179250: Peptidoglycan subunit synthesis

Reaction: di-trans,octa-cis-undecaprenyl diphosphate + peptidoglycan subunit of Salmonella = di-trans,octa-cis-undecaprenyl diphospho-[N-acetyl-alpha-D-glucosaminyl-(1->4)]-N-acetyl-alpha-D-muramoyl-L-alanyl-D-glutamyl-meso-2,6-diaminopimeloyl-D-alanyl-D-alanine
Not balanced or not checked.

The same reaction in each source database:
- ModelSEED rxn30519 (Peptidoglycan subunit synthesis; PPTGS_ST): GlcNAc-(1->4)-MurNAc-pentapeptide-diphosphoundecaprenol = H+ + Bactoprenyl diphosphate + peptidoglycan subunit of Salmonella
